Pathway figure: Neuroprotection by dipeptidyl-peptidase-4 inhibitors and glucagon-like peptide-1 analogs via the modulation of AKT-signaling pathway in Alzheimer’s disease
Paper: Neuroprotection by dipeptidyl-peptidase-4 inhibitors and glucagon-like peptide-1 analogs via the modulation of AKT-signaling pathway in Alzheimer’s disease. Yuka Ikeda, et al. World J Biol Chem. 2021 Nov 27;12(6):104-113. PMC8637616, F1
Candidate Homo sapiens genes, from OCR of the figure and alias matching: MTOR, PTEN, CTNNB1

Caption: Several modulator molecules linked to the phosphoinositide-3 kinase/AKT/mammalian/mechanistic target of rapamycin signaling in an extracellular growth-factor response are demonstrated. Example molecules known to act on the glucagon-like peptide-1 (GLP1)-receptor/adenosine monophosphate-activated protein kinase (AMPK)/mammalian/mechanistic target of rapamycin (mTOR) signaling pathway are also shown. Note that some critical events such as immune activation and/or cytokine-induction have been omitted for clarity. Arrowhead means stimulation whereas hammerhead represents inhibition. PI3K: Phosphoinositide-3 kinase; PKA: Protein kinase A; PTEN: Phosphatase and tensin homologue deleted on chromosome 10; DPP4: Dipeptidyl-peptidase-4; GSK3: Glycogen synthase kinase 3; MAPK: Mitogen-activated protein kinase; S6K: S6 kinase; AC: Adenylate cyclase; Gs: Stimulatory G-protein; elF-4E: Eukaryotic translation initiation factor 4E; TSP1: Thrombospondin-1; VEGF: Vascular endothelial growth factor; NOS: Nitric oxide synthase; IKK: I kappa B kinase; NF-kB: Nuclear factor-kappa B; HDM2: Human double minute 2; HIF-1a: Hypoxia inducible factor 1-alpha.
